Automatic matches of the figure's words to Homo sapiens gene names (unchecked): SLC2A12, SLC2A1, SUCNR1, OXGR1, NECTIN1, NR1I2, ATP6AP2, MAPK1, MAPK3, MAPK11, MAPK12, MAPK13, MAPK14, MAPK8, MAPK9, MAPK10, COL6A1, COL6A2, COL6A3, COL6A5, COL6A6, COL7A1, COL8A1, COL8A2, COL9A1, COL9A2, COL9A3, COL10A1, COL11A1, COL11A2, COL12A1, COL13A1, COL14A1, COL15A1, COL16A1, COL17A1, COL18A1, COL19A1, COL20A1, COL21A1, COL22A1, COL23A1, COL24A1, COL25A1, COL26A1, COL27A1, COL28A1, COL1A1, COL1A2, COL4A1, COL4A2, COL4A3, COL4A4, COL4A5, COL4A6, COL5A1, COL5A2, COL5A3, TGFB1, TGFB2, TGFB3

Caption: Working hypothesis representing the potential effects of high glucose on PRR cellular preferential distribution to the plasma membrane. In the collecting duct, the principal cell is the main source of prorenin in diabetes. Prorenin released to the lumen, binds PRR, thus leading to its activation and stimulation of MAPK/ERK1/2 intracellular pathway which is known to induce profibrotic factors in these cells. Upregulation of PRR is mediated by high glucose, but not osmolality. In this scenario, it is likely that GLUT-1 and GLUT-12 transporters contribute to the HG-dependent PRR trafficking through mechanisms including glycolysis and metabolic intermediaries such as succinate and alpha-ketoglutarate through their receptors.
Paper: High glucose induces trafficking of prorenin receptor and stimulates profibrotic factors in the collecting duct. Venkateswara R. Gogulamudi, et al. Sci Rep. 2021;11:13815. PMC8257763, F10
Pathway figure: High glucose induces trafficking of prorenin receptor and stimulates profibrotic factors in the collecting duct
